Organism: Homo sapiens

Complexes listed under this subunit:
- [this subunit] x2 [PDB; PDB:2gwh]

Subunit: SULT1C4